A KEGG ortholog group

## Functional classification
* KEGG Orthology (KO) > Brite Hierarchies > Protein families: signaling and cellular processes > Domain-containing proteins not elsewhere classified
* Domain-containing proteins not elsewhere classified > Pleckstrin homology (PH) domain-containing proteins > Dbl-Like RhoGEF family proteins

This ortholog is FYVE, RhoGEF and PH domain containing 2.
KEGG ortholog K05721
Symbol: FGD2

## Genes in model organisms
* Homo sapiens (human): FGD2
* Mus musculus (house mouse): Fgd2
* Rattus norvegicus (rat): Fgd2

## References
* Huber C et al. FGD2, a CDC42-specific exchange factor expressed by antigen-presenting cells, localizes to early endosomes and active membrane ruffles. J Biol Chem 283:34002-12 (2008) PMID:18838382
